# CD63+ITGB1
Organism: Homo sapiens
Identifier: complex of P05556_P08962

Regulation collected from pathway and interaction resources:
TIMP1 (Metalloproteinase inhibitor 1) acts on CD63+ITGB1 [ICELLNET; PMID 16917503]

Intercellular roles and location: adhesion, cell adhesion, cell surface, extracellular, intracellular, plasma membrane, plasma membrane transmembrane, receptor, transmembrane